Automatic matches of the figure's words to Homo sapiens gene names (unchecked): YAP1, TAFAZZIN, WWTR1, TEAD1, TEAD2, TEAD3, TEAD4, YWHAQ, NOS2, ISYNA1, ARG1, TINAGL1, TGFB1, TGFB2, TGFB3, IL10

Caption: Phytosaponins stimulate the glucocorticoid receptor and activate the hippo-YAP/TAZ signaling pathway, leading to the recruitment of MDSCs as well as promoting their proliferation and differentiation into M-MDSCs, during which a series of cytokines are produced to regulate the immune response of the body. (The figure was created using BioRender)
Paper: Potential Immunoregulatory Mechanism of Plant Saponins: A Review. Liuhong Shen, et al. Molecules. 2024 Jan;29(1). PMC10780299, F5
Pathway figure: Immunoregulatory Mechanism of Plant Saponins: A Review
